Flt4 (MGI:MGI:95561)
GO-CAM causal activity model. Organism: Mus musculus.

Annotated activities:
- Flt4 acts causally upstream of or within lung alveolus development [mutant phenotype: PMID 24733830]
- Flt4 acts causally upstream of or within lymph vessel development (results in development of lymphatic vessel) [genetic interaction: PMID 20439428]
- Flt4 acts causally upstream of or within respiratory gaseous exchange by respiratory system [mutant phenotype: PMID 24733830]
- Flt4 acts causally upstream of or within positive regulation of cell population proliferation [sequence orthology: GO_REF:0000008]
- Flt4 acts causally upstream of or within respiratory system process [mutant phenotype: PMID 24733830]
- Flt4 acts causally upstream of or within vascular endothelial growth factor receptor signaling pathway [sequence orthology: GO_REF:0000008]
- Flt4 has protein binding; input Tmem204 [physical interaction: PMID 20439428]
- Flt4 has protein binding; input Vegfc [physical interaction: PMID 9247316]
- Flt4 has protein binding; input Vegfd [physical interaction: PMID 11279005]
- Flt4 has vascular endothelial growth factor receptor activity [sequence orthology: GO_REF:0000008]
Other statements:
- Flt4 (part of signaling receptor complex) [sequence orthology: PMID 23382219]